AMPK regulation of mammary milk protein synthesis
Homo sapiens pathway, WikiPathways WP5492
Classified as: adenosine monophosphate-activated protein kinase (AMPK) signaling pathway; mammary gland epithelial cell

"AMPK regulates mammary milk protein synthesis: mTORC1 is the master regulator that controls milk protein synthesis in the mammary gland through 4EBP1 and S6K1. AMPK directly inhibits mTORC1 through the phosphorylation of raptor at Ser 792. AMPK also decreases mTOR activity through the phosphorylation of TSC2 (a negative mTORC1 regulator) at Ser1345. The genes encoding as1-casein (CSN1S1), β-casein (CSN2) and κ-casein (CSN3) are also decreased with the activation of AMPK."

Derived from Figure 4 in https://pmc.ncbi.nlm.nih.gov/articles/PMC7332552.

Steps of the pathway (the order is not curated; it follows the arrows of the diagram):
1. Alpha; Beta; Gamma (PRKAA1:PRKAA2:PRKAB1:PRKAB2:PRKAG1:PRKAG2:PRKAG3 complex) -> TSC2
2. Alpha; Beta; Gamma (PRKAA1:PRKAA2:PRKAB1:PRKAB2:PRKAG1:PRKAG2:PRKAG3 complex) -| RPTOR:MTOR:MLST8 complex
3. Alpha; Beta; Gamma (PRKAA1:PRKAA2:PRKAB1:PRKAB2:PRKAG1:PRKAG2:PRKAG3 complex) -> EEF2K
4. Alpha; Beta; Gamma (PRKAA1:PRKAA2:PRKAB1:PRKAB2:PRKAG1:PRKAG2:PRKAG3 complex) -| (CSN1S1, CSN2, CSN3)
5. TSC2 -| RHEB
6. RHEB -> RPTOR:MTOR:MLST8 complex
7. RPTOR:MTOR:MLST8 complex -| EIF4EBP1 (MTOR)
8. RPTOR:MTOR:MLST8 complex -> RPS6KB1
9. EIF4EBP1 (MTOR) -| EIF4E:EIF4G1:EIF4A2 complex
10. EIF4E:EIF4G1:EIF4A2 complex -> (CSN1S1, CSN2, CSN3)
11. RPS6KB1 -| EEF2K
12. EEF2K -| EEF2
13. EEF2 -> (CSN1S1, CSN2, CSN3)

Gene products (21): PRKAA1, PRKAA2, PRKAB1, PRKAB2, PRKAG1, PRKAG2, PRKAG3, RPTOR, MTOR, MLST8, EIF4E, EIF4G1, EIF4A2, TSC2, RHEB, RPS6KB1, EEF2K, EEF2, CSN1S1, CSN2, CSN3

Diagram labels: Activated AMPK; mTORC1; Lysosome; Milk proteins
Notes on components:
- EIF4EBP1 (MTOR): "4EBP1" in source
- EIF4A2: "EIF4A" in source
References:
- Wu Z et al. (2020) Current Evidences and Future Perspectives for AMPK in the Regulation of Milk Production and Mammary Gland Biology. Front Cell Dev Biol. PMID 32671074